Relations of Homo sapiens B3GNTL1 in Comparative Toxicogenomics Database, through Pathway Commons

B3GNTL1 is affected by (-)-epigallocatechin 3-gallate [PMID 22079256]; 2,3,7,8-tetrachlorodibenzodioxine [PMID 22574217]; 4,4'-sulfonyldiphenol [PMID 31601247]; Aflatoxin B2 alpha [PMID 30157460]; Arsenic [PMID 25304211]; acrylamide [PMID 32763439]; aflatoxin B1 [PMID 22100608, 30157460]; benzo[a]pyrene [PMID 20106945, 21632981, 26238291, 27901495]; benzo[a]pyrene diol epoxide I [PMID 26238291]; benzo[e]pyrene [PMID 30157460]; bisphenol A [PMID 20170705, 29458080, 31601247, 31715268, 33376534, 34947998]; cisplatin [PMID 27392435]; fulvestrant [PMID 31601247]; methapyrilene [PMID 30157460]; ozone [PMID 35430440]; potassium chromate [PMID 22079256]; quercetin [PMID 21632981]; temozolomide [PMID 31758290]; valproic acid [PMID 29154799].